A KEGG ortholog group

## Pathways
Cytokine-cytokine receptor interaction (map04060)
TGF-beta signaling pathway (map04350)
Signaling pathways regulating pluripotency of stem cells (map04550)
map04900 (map04900)

## Functional classification
KEGG Orthology (KO) > Brite Hierarchies > Protein families: signaling and cellular processes > Cytokines and neuropeptides
Cytokines and neuropeptides > Cytokines > Transforming growth factors (RSTK binding)

Name of this ortholog: inhibin beta C chain
KEGG ortholog K22688
Symbol: INHBC

## Genes in model organisms
Homo sapiens (human): INHBC
Mus musculus (house mouse): Inhbc
Rattus norvegicus (rat): Inhbc

## References
H tten G et al. Cloning of a new member of the TGF-beta family: a putative new activin beta C chain. Biochem Biophys Res Commun 206:608-13 (1995) PMID:7826378
